# C1y-C5x:*-*:C1y+C1y+O1a-C1y+C1y+O5x
KEGG reaction class RC00182 (atom-type changes at the reaction centre, the different atoms and the matched atoms)

Substrate-product pairs
UDP-L-rhamnose / UDP-4-keto-rhamnose
UDP-2-acetamido-2,6-dideoxy-beta-L-lyxo-4-hexulose / UDP-2-acetamido-2,6-dideoxy-beta-L-mannose
UDP-2-acetamido-4-dehydro-2,6-dideoxyglucose / UDP-2-acetamido-2,6-dideoxy-alpha-D-glucose
dTDP-4-dehydro-beta-L-rhamnose / dTDP-L-rhamnose
GDP-4-dehydro-6-deoxy-D-mannose / GDP-6-deoxy-D-talose
dTDP-D-fucose / dTDP-4-oxo-6-deoxy-D-glucose
dTDP-6-deoxy-D-allose / dTDP-4-oxo-6-deoxy-D-allose
GDP-4-dehydro-6-deoxy-D-mannose / GDP-6-deoxy-D-mannose
trans,octacis-Decaprenylphospho-beta-D-erythro-pentofuranosid-2-ulose / trans,octacis-Decaprenylphospho-beta-D-arabinofuranose
D-Glucose 6-phosphate / 3-Dehydro-D-glucose 6-phosphate
dTDP-4-dehydro-beta-L-rhamnose / dTDP-6-deoxy-beta-L-talose
Sucrose / 3-Ketosucrose
ATP / 3'-Keto-3'-deoxy-ATP
UDP-2-acetamido-2,6-dideoxy-beta-L-talose / UDP-2-acetamido-2,6-dideoxy-beta-L-lyxo-4-hexulose
UDP-2-acetamido-2,6-dideoxy-beta-L-arabino-hexos-4-ulose / UDP-2-acetamido-2,6-dideoxy-beta-L-talose
Xylostasin / 3''-Oxoribostamycin
GDP-L-fucose / GDP-4-keto-6-L-deoxygalactose
Lactose / 3-Ketolactose
Gentamicin A2 / 3''-Oxogentamicin A2
1-Guanidino-1-deoxy-scyllo-inositol / 1D-1-Guanidino-1-deoxy-3-dehydro-scyllo-inositol
UDP-glucose / UDP-3-ketoglucose
dTDP-L-olivose / dTDP-4-oxo-2,6-dideoxy-L-mannose
2,4,6/3,5-Pentahydroxycyclohexanone / scyllo-Inositol
myo-Inositol / 2,4,6/3,5-Pentahydroxycyclohexanone
1D-chiro-Inositol / 1-Keto-D-chiro-inositol
UDP-N-acetyl-alpha-D-glucosamine / UDP-2-acetamido-3-dehydro-2-deoxy-alpha-D-glucopyranose
trans,octacis-Decaprenylphospho-beta-D-ribofuranose / trans,octacis-Decaprenylphospho-beta-D-erythro-pentofuranosid-2-ulose
2D-5-O-Methyl-2,3,5/4,6-pentahydroxycyclohexanone / 5-O-Methyl-myo-inositol
2D-5-O-Methyl-2,3,5/4,6-pentahydroxycyclohexanone / D-Pinitol
dTDP-4-oxo-2,6-dideoxy-D-glucose / dTDP-D-olivose
UDP-2-acetamido-4-dehydro-2,6-dideoxyglucose / UDP-2-acetamido-2,6-dideoxy-alpha-D-galactose
NDP-2-amino-4-oxo-2,6-dideoxy-D-galactose / NDP-2-amino-2,6-dideoxy-D-galactose
UDP-N-acetyl-2-amino-2-deoxy-D-glucuronate / UDP-2-acetamido-2-deoxy-alpha-D-ribo-hex-3-uluronate
2,4,6/3,5-Pentahydroxycyclohexanone / 3-Dehydro-scyllo-inosose
D-Glucose / 2-Dehydro-D-glucose
dTDP-L-megosamine / dTDP-3-N,N-dimethylamino-4-oxo-2,3,6-trideoxy-L-allose
dTDP-L-ristosamine / dTDP-3-amino-4-oxo-2,3,6-trideoxy-L-allose
Kanamycin A / 2'-Dehydrokanamycin A
dTDP-L-oleandrose / dTDP-3-O-methyl-4-oxo-2,6-dideoxy-L-mannose
Ribostamycin / 3''-Oxoribostamycin

Reactions
UDP-4-keto-rhamnose + NADPH + H+ <=> UDP-L-rhamnose + NADP+ (R08705)
UDP-2-acetamido-2,6-dideoxy-beta-L-lyxo-4-hexulose + NADPH + H+ <=> UDP-2-acetamido-2,6-dideoxy-beta-L-mannose + NADP+ (R12604)
UDP-2-acetamido-4-dehydro-2,6-dideoxyglucose + NADH + H+ <=> UDP-2-acetamido-2,6-dideoxy-alpha-D-glucose + NAD+ (R12760)
dTDP-L-rhamnose + NADP+ <=> dTDP-4-dehydro-beta-L-rhamnose + NADPH + H+ (R02777)
GDP-6-deoxy-D-talose + NAD+ <=> GDP-4-dehydro-6-deoxy-D-mannose + NADH + H+ (R03396)
dTDP-D-fucose + NADP+ <=> dTDP-4-oxo-6-deoxy-D-glucose + NADPH + H+ (R05687)
dTDP-6-deoxy-D-allose + NADP+ <=> dTDP-4-oxo-6-deoxy-D-allose + NADPH + H+ (R10573)
GDP-6-deoxy-D-mannose + NADP+ <=> GDP-4-dehydro-6-deoxy-D-mannose + NADPH + H+ (R03399)
UDP-2-acetamido-4-dehydro-2,6-dideoxyglucose + NADPH + H+ <=> UDP-2-acetamido-2,6-dideoxy-alpha-D-glucose + NADP+ (R12556)
GDP-6-deoxy-D-mannose + NAD+ <=> GDP-4-dehydro-6-deoxy-D-mannose + NADH + H+ (R03397)
trans,octacis-Decaprenylphospho-beta-D-arabinofuranose + NAD+ <=> trans,octacis-Decaprenylphospho-beta-D-erythro-pentofuranosid-2-ulose + NADH + H+ (R10113)
D-Glucose 6-phosphate + NAD+ <=> 3-Dehydro-D-glucose 6-phosphate + NADH + H+ (R10519)
dTDP-6-deoxy-beta-L-talose + NAD+ <=> dTDP-4-dehydro-beta-L-rhamnose + NADH + H+ (R10190)
GDP-6-deoxy-D-talose + NADP+ <=> GDP-4-dehydro-6-deoxy-D-mannose + NADPH + H+ (R03398)
Sucrose + FAD <=> 3-Ketosucrose + FADH2 (R00807)
ATP + NAD+ <=> 3'-Keto-3'-deoxy-ATP + NADH + H+ (R05668)
dTDP-6-deoxy-beta-L-talose + NADP+ <=> dTDP-4-dehydro-beta-L-rhamnose + NADPH + H+ (R02776)
UDP-2-acetamido-2,6-dideoxy-beta-L-lyxo-4-hexulose + NADPH + H+ <=> UDP-2-acetamido-2,6-dideoxy-beta-L-talose + NADP+ (R12552)
UDP-2-acetamido-2,6-dideoxy-beta-L-talose + NADP+ <=> UDP-2-acetamido-2,6-dideoxy-beta-L-arabino-hexos-4-ulose + NADPH + H+ (R10665)
3''-Oxoribostamycin + NADPH + H+ <=> Xylostasin + NADP+ (R11266)
GDP-4-keto-6-L-deoxygalactose + NADPH + H+ <=> GDP-L-fucose + NADP+ (R07060)
Lactose + Acceptor <=> 3-Ketolactose + Reduced acceptor (R01680)
Gentamicin A2 + NAD+ <=> 3''-Oxogentamicin A2 + NADH + H+ (R11290)
1-Guanidino-1-deoxy-scyllo-inositol <=> 1D-1-Guanidino-1-deoxy-3-dehydro-scyllo-inositol (R08843)
UDP-glucose + NAD+ <=> UDP-3-ketoglucose + NADH + H+ (R06594)
dTDP-4-oxo-2,6-dideoxy-L-mannose + NADPH + H+ <=> dTDP-L-olivose + NADP+ (R06434)
scyllo-Inositol + NADP+ <=> 2,4,6/3,5-Pentahydroxycyclohexanone + NADPH + H+ (R09954)
dTDP-6-deoxy-D-allose + NAD+ <=> dTDP-4-oxo-6-deoxy-D-allose + NADH + H+ (R06438)
myo-Inositol + NAD+ <=> 2,4,6/3,5-Pentahydroxycyclohexanone + NADH + H+ (R01183)
1D-chiro-Inositol + NAD+ <=> 1-Keto-D-chiro-inositol + NADH + H+ (R09951)
scyllo-Inositol + NAD+ <=> 2,4,6/3,5-Pentahydroxycyclohexanone + NADH + H+ (R09953)
UDP-N-acetyl-alpha-D-glucosamine + NAD+ <=> UDP-2-acetamido-3-dehydro-2-deoxy-alpha-D-glucopyranose + NADH + H+ (R10785)
trans,octacis-Decaprenylphospho-beta-D-ribofuranose + FAD <=> trans,octacis-Decaprenylphospho-beta-D-erythro-pentofuranosid-2-ulose + FADH2 (R10112)
5-O-Methyl-myo-inositol + NAD+ <=> 2D-5-O-Methyl-2,3,5/4,6-pentahydroxycyclohexanone + NADH + H+ (R03497)
D-Pinitol + NADP+ <=> 2D-5-O-Methyl-2,3,5/4,6-pentahydroxycyclohexanone + NADPH + H+ (R03498)
dTDP-4-oxo-2,6-dideoxy-D-glucose <=> dTDP-D-olivose (R06446)
UDP-2-acetamido-4-dehydro-2,6-dideoxyglucose <=> UDP-2-acetamido-2,6-dideoxy-alpha-D-galactose (R12555)
NDP-2-amino-4-oxo-2,6-dideoxy-D-galactose <=> NDP-2-amino-2,6-dideoxy-D-galactose (R11433)
UDP-N-acetyl-2-amino-2-deoxy-D-glucuronate + NAD+ <=> UDP-2-acetamido-2-deoxy-alpha-D-ribo-hex-3-uluronate + NADH + H+ (R10140)
2,4,6/3,5-Pentahydroxycyclohexanone + NAD+ <=> 3-Dehydro-scyllo-inosose + NADH + H+ (R11770)
D-Glucose + Oxygen <=> 2-Dehydro-D-glucose + Hydrogen peroxide (R00302)
dTDP-3-N,N-dimethylamino-4-oxo-2,3,6-trideoxy-L-allose <=> dTDP-L-megosamine (R11047)
dTDP-3-amino-4-oxo-2,3,6-trideoxy-L-allose <=> dTDP-L-ristosamine (R11139)
Sucrose + Acceptor <=> 3-Ketosucrose + Reduced acceptor (R00808)
Kanamycin A + NADP+ <=> 2'-Dehydrokanamycin A + NADPH + H+ (R10417)
dTDP-3-O-methyl-4-oxo-2,6-dideoxy-L-mannose <=> dTDP-L-oleandrose (R11042)
Ribostamycin + NAD+ <=> 3''-Oxoribostamycin + NADH + H+ (R11265)

Pathways
Fructose and mannose metabolism (rn00051)
Staurosporine biosynthesis (rn00404)
Starch and sucrose metabolism (rn00500)
Streptomycin biosynthesis (rn00521)
Polyketide sugar unit biosynthesis (rn00523)
Neomycin, kanamycin and gentamicin biosynthesis (rn00524)
Biosynthesis of various nucleotide sugars (rn00541)
Inositol phosphate metabolism (rn00562)
Biosynthesis of various antibiotics (rn00998)
Biosynthesis of ansamycins (rn01051)
Biosynthesis of enediyne antibiotics (rn01059)
Metabolic pathways (rn01100)
Biosynthesis of secondary metabolites (rn01110)
Microbial metabolism in diverse environments (rn01120)
Biosynthesis of nucleotide sugars (rn01250)

Orthologs
myo-inositol 2-dehydrogenase / D-chiro-inositol 1-dehydrogenase [EC:1.1.1.18 1.1.1.369] (K00010)
dTDP-4-dehydrorhamnose reductase [EC:1.1.1.133] (K00067)
3,5-epimerase/4-reductase [EC:5.1.3.- 1.1.1.-] (K12451)
puromycin biosynthesis protein Pur10 [EC:1.-.-.-] (K12628)
UDP-N-acetyl-2-amino-2-deoxyglucuronate dehydrogenase [EC:1.1.1.335] (K13016)
UDP-N-acetyl-2-amino-2-deoxyglucuronate dehydrogenase [EC:1.1.1.335] (K13020)
dTDP-4-dehydro-6-deoxyglucose reductase [EC:1.1.1.266] (K13306)
dTDP-4-dehydro-6-deoxy-alpha-D-gulose 4-ketoreductase [EC:1.1.1.364] (K13313)
4-ketoreductase (K13319)
dTDP-4-keto-6-deoxyhexose 4-ketoreductase (K13322)
GDP-4-dehydro-6-deoxy-D-mannose reductase [EC:1.1.1.281] (K15856)
oxidoreductase [EC:1.1.1.-] (K16015)
scyllo-inositol 2-dehydrogenase (NAD+) [EC:1.1.1.370] (K16043)
scyllo-inositol 2-dehydrogenase (NADP+) [EC:1.1.1.371] (K16044)
glucose-6-phosphate 3-dehydrogenase [EC:1.1.1.361] (K18652)
UDP-2-acetamido-2,6-beta-L-arabino-hexul-4-ose reductase [EC:1.1.1.367] (K19068)
dTDP-6-deoxy-L-talose 4-dehydrogenase (NAD+) [EC:1.1.1.339] (K19180)
dTDP-6-deoxy-L-talose 4-dehydrogenase [NAD(P)+] [EC:1.1.1.344] (K19652)
dTDP-4-keto-6-deoxy-L-hexose 4-reductase (K19857)
dTDP-3-amino-4-oxo-2,3,6-trideoxy-L-allose reductase [EC:1.1.1.-] (K20085)
2'-dehydrokanamycin reductase [EC:1.1.1.355] (K20152)
NAD+-dependent dehydrogenase [EC:1.1.1.-] (K20569)
NADPH-dependent reductase [EC:1.1.1.-] (K20570)
dehydrogenase [EC:1.1.1.-] (K20571)
gentamicin A2 dehydrogenase [EC:1.1.1.-] (K20590)
NDP-hexose 4-ketoreductase (K21214)
scyllo-inositol 2-dehydrogenase (NADP+) [EC:1.1.1.-] (K22230)
scyllo-inosose 3-dehydrogenase [EC:1.1.1.-] (K22231)
GDP-6-deoxy-D-talose 4-dehydrogenase [EC:1.1.1.135] (K22252)
dTDP-4-dehydrorhamnose 3,5-epimerase/reductase [EC:5.1.3.13 1.1.1.133] (K23987)
UDP-N-acetyl-alpha-D-quinovosamine dehydrogenase [EC:1.1.1.426] (K24310)
UDP-4-keto-6-deoxy-GlcNAc-4-reductase [EC:1.1.1.-] (K24311)
UDP-4-keto-D-FucNAc 4-reductase (K24312)
